phenylpropanoid volatiles glycoconjugation (tomato) (MetaCyc pathway; reactions matched in BKMS-react)

-  (EC 2.4.1); cinnamate beta-D-glucosyltransferase (EC 2.4.1.177) [Arabidopsis thaliana UGT84A1, UGT84A3, UGT84A4]; hydroquinone glucosyltransferase (EC 2.4.1.218) [Arabidopsis thaliana UGT72B1]; phenol beta-glucosyltransferase (EC 2.4.1.35): UDP-glucose + eugenol = UDP + (4-allyl-2-methoxyphenyl)-beta-D-glucopyranoside
   note: natural substrates
   ids: MetaCyc RXN-20313; BRENDA BS259639
-  (EC 2.4.1); phenol beta-glucosyltransferase (EC 2.4.1.35): UDPglucose + guaiacol = UDP + 2-methoxyphenyl beta-D-glucoside
   note: natural substrates
   ids: MetaCyc RXN-20311; BRENDA BS322688
-  (EC 2.4.1): UDP-alpha-D-glucose + methylsalicylate = methylsalicylate-2-O-beta-D-glucoside + UDP + H+
   note: natural substrates
   ids: MetaCyc RXN-20310
-  (EC 2.4.1): UDP-alpha-D-glucose + eugenol beta-primeveroside = eugenol 2-O-beta-D-glucopyranosyl-(1 -> 2)-[O-beta-D-xylopyranosyl-(1 -> 6)]-O-beta-D-glucopyranoside + UDP + H+
   note: natural substrates
   ids: MetaCyc RXN18C3-54
-  (EC 2.4.1): UDP-alpha-D-glucose + methylsalicylate O-beta-D-xylopyranosyl-(1->6)-O-beta-D-glucopyranoside = methylsalicylate 2-O-beta-D-glucopyranosyl-(1 -> 2)-[O-beta-D-xylopyranosyl-(1 -> 6)]-O-beta-D-glucopyranoside + UDP + H+
   note: natural substrates
   ids: MetaCyc RXN18C3-58
-  (EC 2.4.1): UDP-alpha-D-glucose + guaiacol O-beta-D-xylopyranosyl-(1->6)-O-beta-D-glucopyranoside = guaiacol 2-O-beta-D-glucopyranosyl-(1 -> 2)-[O-beta-D-xylopyranosyl-(1 -> 6)]-O-beta-D-glucopyranoside + UDP + H+
   note: natural substrates
   ids: MetaCyc RXN18C3-59
-  (EC 2.4.1): UDP-alpha-D-xylose + eugenyl-O-beta-D-glucopyranoside = eugenol beta-primeveroside + UDP + H+
   note: natural substrates
   ids: MetaCyc RXN18C3-55
-  (EC 2.4.1): UDP-alpha-D-xylose + methylsalicylate-2-O-beta-D-glucoside = methylsalicylate O-beta-D-xylopyranosyl-(1->6)-O-beta-D-glucopyranoside + UDP + H+
   note: natural substrates
   ids: MetaCyc RXN18C3-56
-  (EC 2.4.1): UDP-alpha-D-xylose + guaiacol O-beta-D-glucopyranoside = guaiacol O-beta-D-xylopyranosyl-(1->6)-O-beta-D-glucopyranoside + UDP + H+
   note: natural substrates
   ids: MetaCyc RXN18C3-57
Gene names in square brackets are Swiss-Prot proteins with that EC number.